Reaction: H2O + Penicillin G <-> Substituted beta-amino acid (SABIO-RK) (part 2 of 2)

Escherichia coli: beta-lactamase (EC 3.5.2.6), bla (Q8KSA6). Source: Molecular and kinetic comparison of the novel extended-spectrum beta-lactamases CTX-M-25 and CTX-M-26 (PMID 15561863).
  H2O + Penicillin G => Substituted beta-amino acid; recombinant; pH 7, 37 °C; kcat 33 s^-1, kcat/Km(Penicillin G) 4e+05 M^-1 s^-1, Km(Penicillin G) 7.4e-05 M
Escherichia coli: beta-lactamase (EC 3.5.2.6), blaCTX-M-14 (Q9L5C7). Source: Biochemical characterisation of the CTX-M-14 beta-lactamase (PMID 17207608).
  Penicillin G + H2O => Substituted beta-amino acid; rate law Michaelis-Menten; recombinant; pH 7, 30 °C; Km(Penicillin G) 1.1e-05 ± 6.3e-07 M, kcat/Km(Penicillin G) 4.4e+06 ± 4e+05 M^-1 s^-1, kcat 48 ± 3 s^-1
Fluoribacter gormanii: beta-lactamase (EC 3.5.2.6), blaFEZ-1 (Q9K578). Source: Probing the specificity of the subclass B3 FEZ-1 metallo-beta-lactamase by site-directed mutagenesis (PMID 15159411).
  Penicillin G + H2O => Substituted beta-amino acid; cofactor Zn2+; rate law Michaelis-Menten; recombinant; pH 6, 30 °C; concentration(Zn2+) 4e-07 M, Km(Penicillin G) 0.00059 M, kcat/Km(Penicillin G) 1.1e+05 M^-1 s^-1, kcat 70 s^-1
  H2O + Penicillin G => Substituted beta-amino acid; cofactor Zn2+
  Penicillin G + H2O => Substituted beta-amino acid; cofactor Zn2+
  Penicillin G + H2O => Substituted beta-amino acid; cofactor Zn2+; rate law Michaelis-Menten; recombinant; pH 6, 30 °C; kcat/Km(Penicillin G) 1.8e+05 M^-1 s^-1, concentration(Zn2+) 0.0001 M, Km(Penicillin G) 0.00028 M, kcat 50 s^-1
Haemophilus ducreyi: beta-lactamase (EC 3.5.2.6). Source: Purification and characterization of a beta-lactamase from Haemophilus ducreyi in Escherichia coli (PMID 11570857).
  Penicillin G + H2O => Substituted beta-amino acid; rate law Michaelis-Menten; recombinant; pH 7, 37 °C; kcat/Km(Penicillin G) 4.5e+07 M^-1 s^-1, kcat 1800 s^-1, Km(Penicillin G) 4e-05 M
Klebsiella oxytoca: beta-lactamase (EC 3.5.2.6).
  H2O + Penicillin G => Substituted beta-amino acid; pH 7, 37 °C; Km(Penicillin G) 0.00014 ± 4.2e-05 M, kcat 200 ± 20 s^-1, kcat/Km(Penicillin G) 1.4e+06 M^-1 s^-1
Klebsiella pneumoniae: beta-lactamase (EC 3.5.2.6).
  H2O + Penicillin G => Substituted beta-amino acid; rate law Michaelis-Menten; recombinant; pH 7, 37 °C; Km(Penicillin G) 1.8e-05 ± 4e-06 M, Vmax 1.387e-05 mol s^-1 g^-1
  Penicillin G + H2O => Substituted beta-amino acid; rate law Michaelis-Menten; recombinant; pH 7.4, 25 °C; kcat/Km(Penicillin G) 2e+07 M^-1 s^-1, kcat 345 s^-1, concentration(unknown compound) 1.2e-09 M, Km(Penicillin G) 1.7e-05 M
Klebsiella pneumoniae: beta-lactamase (EC 3.5.2.6), Q79F59. Source: Characterization of the active-site residues asparagine 167 and lysine 161 of the IMP-1 metallo beta-lactamase (PMID 11287151).
  Penicillin G + H2O => Substituted beta-amino acid; cofactor Zn2+; recombinant; pH 7; Km(Penicillin G) 0.00028 M, kcat 212 s^-1, kcat/Km(Penicillin G) 7.6e+05 M^-1 s^-1
  H2O + Penicillin G => Substituted beta-amino acid; cofactor Zn2+
Klebsiella pneumoniae: beta-lactamase (EC 3.5.2.6), blaCTX-M-26 (Q8GD10). Source: Molecular and kinetic comparison of the novel extended-spectrum beta-lactamases CTX-M-25 and CTX-M-26 (PMID 15561863).
  H2O + Penicillin G => Substituted beta-amino acid; recombinant; pH 7, 37 °C; Km(Penicillin G) 6e-05 M, kcat 420 s^-1, kcat/Km(Penicillin G) 7e+07 M^-1 s^-1
Moraxella catarrhalis: beta-lactamase (EC 3.5.2.6), bla (Q49095). Source: Characterization of cell-bound papain-soluble beta-lactamases in BRO-1 and BRO-2 producing strains of Moraxella (Branhamella) catarrhalis and Moraxella nonliquefaciens (PMID 1396750).
  H2O + Penicillin G => Substituted beta-amino acid; rate law Michaelis-Menten; pH 7, 30 °C; concentration(Penicillin G) 1.45e-06 to 1.45e-05 M, kcat/Km(Penicillin G) 1.4e+07 M^-1 s^-1, kcat 41 s^-1, Km(Penicillin G) 2.9e-06 M
Moraxella catarrhalis: beta-lactamase (EC 3.5.2.6), bla (Q59514). Source: Characterization of cell-bound papain-soluble beta-lactamases in BRO-1 and BRO-2 producing strains of Moraxella (Branhamella) catarrhalis and Moraxella nonliquefaciens (PMID 1396750).
  H2O + Penicillin G => Substituted beta-amino acid; rate law Michaelis-Menten; pH 7, 30 °C; concentration(Penicillin G) 1.35e-06 to 1.35e-05 M, kcat 40 s^-1, kcat/Km(Penicillin G) 1.4e+07 M^-1 s^-1, Km(Penicillin G) 2.7e-06 M
Morganella morganii: beta-lactamase (EC 3.5.2.6).
  H2O + Penicillin G => Substituted beta-amino acid; rate law Michaelis-Menten; recombinant; pH 7, 30 °C; kcat/Km(Penicillin G) 3e+04 ± 2000 M^-1 s^-1, kcat 0.0074 ± 0.0004 s^-1, Km(Penicillin G) 2.5e-07 ± 7e-09 M
Mycobacterium tuberculosis: beta-lactamase (EC 3.5.2.6).
  H2O + Penicillin G => Substituted beta-amino acid; rate law Michaelis-Menten; pH 6, 37 °C; Vmax 5.167e-06 mol s^-1 g^-1, Km(Penicillin G) 5.8e-05 M, concentration(Penicillin G) 7e-05 to 0.001 M
Mycobacterium tuberculosis: beta-lactamase (EC 3.5.2.6), blaC (A5U493). Source: Recombinant expression and characterization of the major beta-lactamase of Mycobacterium tuberculosis (PMID 9624479).
  Penicillin G + H2O => Substituted beta-amino acid; rate law Michaelis-Menten; recombinant; pH 6, 37 °C; kcat 21 s^-1, Vmax 0.0006833 mol s^-1 g^-1, concentration(Penicillin G) 7e-05 to 0.001 M, Km(Penicillin G) 5e-05 M
  Penicillin G + H2O => Substituted beta-amino acid; rate law Michaelis-Menten; pH 6, 37 °C; Km(Penicillin G) 7.4e-05 M, Vmax 8.5e-06 mol s^-1 g^-1, concentration(Penicillin G) 7e-05 to 0.001 M
Mycobacterium tuberculosis: beta-lactamase (EC 3.5.2.6), blaC (P9WKD3). Source: Irreversible inhibition of the Mycobacterium tuberculosis beta-lactamase by clavulanate (PMID 17915954).
  Penicillin G + H2O => Substituted beta-amino acid; rate law Michaelis-Menten; recombinant; Km(Penicillin G) 1.9e-05 ± 9e-07 M, kcat/Km(Penicillin G) 4.833e+05 ± 3.333e+04 M^-1 s^-1, concentration(unknown compound) 1.7e-09 to 3e-07 M, kcat 9.333 ± 0.3333 s^-1
Nocardia asteroides: beta-lactamase (EC 3.5.2.6), bla (Q9EZQ7). Source: Molecular and biochemical analysis of AST-1, a class A beta-lactamase from Nocardia asteroides sensu stricto (PMID 11181374).
  Penicillin G + H2O => Substituted beta-amino acid; recombinant; pH 7, 37 °C; Km(Penicillin G) 3e-05 ± 2e-06 M
  Penicillin G + H2O => Substituted beta-amino acid; inhibited by Clavulanic acid
  H2O + Penicillin G => Substituted beta-amino acid; inhibited by Sulbactam
  Penicillin G + H2O => Substituted beta-amino acid; inhibited by Tazobactam
Nocardia farcinica: beta-lactamase (EC 3.5.2.6), bla (Q5YXD6). Source: Biochemical-genetic analysis and distribution of FAR-1, a class A beta-lactamase from Nocardia farcinica (PMID 10390216).
  H2O + Penicillin G => Substituted beta-amino acid; recombinant; pH 7, 30 °C; kcat/Km(Penicillin G) 5.5e-06 M s^-1, kcat 165 s^-1, Km(Penicillin G) 3e-05 M, specific enz. activity 0.0001083 mol s^-1 g^-1
Nocardia farcinica: beta-lactamase (EC 3.5.2.6), bla (Q5YXD6). Source: Partial characterization of Nocardia farcinica beta-lactamases (PMID 8239595).
  Penicillin G + H2O => Substituted beta-amino acid; pH 7, 37 °C; concentration(Penicillin G) 5e-05 to 0.0005 M, Km(Penicillin G) 0.00026 ± 9.5e-05 M
Proteus mirabilis: beta-lactamase (EC 3.5.2.6).
  H2O + Penicillin G => Substituted beta-amino acid; pH 7, 37 °C; Km(Penicillin G) 8e-06 ± 4e-06 M, kcat 50 ± 5 s^-1, kcat/Km(Penicillin G) 6.25e+06 M^-1 s^-1
Providencia stuartii: beta-lactamase (EC 3.5.2.6), bla TEM-60 (O68473). Source: Biochemical characterization of laboratory mutants of extended-spectrum beta-lactamase TEM-60 (PMID 15328132).
  Penicillin G + H2O => Substituted beta-amino acid
  values for mutant P51L, pH 7.0, 30.0 °C: Km(Penicillin G) 0.000575 M, kcat(Penicillin G) 23 s^-1, kcat/Km(Penicillin G) 4e+04 M^-1 s^-1
  values for mutant S164R, pH 7.0, 30.0 °C: Km(Penicillin G) 1.5e-05 M, kcat(Penicillin G) 200 s^-1, kcat/Km(Penicillin G) 1.3e+07 M^-1 s^-1
  values for mutant K104E, pH 7.0, 30.0 °C: Km(Penicillin G) 1.7e-06 M, kcat(Penicillin G) 33 s^-1, kcat/Km(Penicillin G) 1.9e+07 M^-1 s^-1
Providencia stuartii: beta-lactamase (EC 3.5.2.6), bla TEM-60 (O68473). Source: Ceftazidime and aztreonam resistance in Providencia stuartii: characterization of a natural TEM-derived extended-spectrum beta-lactamase, TEM-60 (PMID 9624494).
  Penicillin G + H2O => Substituted beta-amino acid; rate law Michaelis-Menten; recombinant; kcat/Km(Penicillin G) 2.8e+06 M^-1 s^-1, kcat 26 s^-1, Km(Penicillin G) 9e-06 M
Pseudomonas aeruginosa: beta-lactamase (EC 3.5.2.6).
  Penicillin G + H2O => Substituted beta-amino acid; rate law Michaelis-Menten; recombinant; pH 7, 30 °C; kcat 7.2 ± 0.35 s^-1, kcat/Km(Penicillin G) 2.3e+05 ± 2.5e+04 M^-1 s^-1, Km(Penicillin G) 3.13e-05 ± 4.7e-06 M
  H2O + Penicillin G => Substituted beta-amino acid; recombinant; pH 7, 30 °C; kcat/Km(Penicillin G) 1.6e+07 ± 2e+06 M^-1 s^-1, Km(Penicillin G) 5.7e-05 ± 8e-06 M, kcat 890 ± 40 s^-1, concentration(Penicillin G) 1e-05 to 0.0005 M, concentration(unknown compound) 3.6e-09 M
Pseudomonas aeruginosa: beta-lactamase (EC 3.5.2.6), pse4 (P16897). Source: Insights into the molecular basis for the carbenicillinase activity of PSE-4 beta-lactamase from crystallographic and kinetic studies (PMID 11148033).
  H2O + Penicillin G => Substituted beta-amino acid
  values for wildtype, pH 7.0, 30.0 °C: Km(Penicillin G) 5.7e-05 M, kcat(Penicillin G) 890 s^-1, kcat/Km(Penicillin G) 1.6e+07 M^-1 s^-1
  values for mutant R234K, pH 7.0, 30.0 °C: Km(Penicillin G) 0.0001 M, kcat(Penicillin G) 430 s^-1, kcat/Km(Penicillin G) 4e+06 M^-1 s^-1
Pseudomonas aeruginosa: beta-lactamase (EC 3.5.2.6), blaVIM-13 (Q2HY42). Source: Characterization of the new metallo-beta-lactamase VIM-13 and its integron-borne gene from a Pseudomonas aeruginosa clinical isolate in Spain (PMID 18644957).
  H2O + Penicillin G => Substituted beta-amino acid; cofactor Zn2+; rate law Michaelis-Menten; recombinant; pH 7.5, 25 °C; kcat 757 ± 146 s^-1, Km(Penicillin G) 0.001127 ± 0.000172 M, concentration(Zn2+) 5e-05 M, kcat/Km(Penicillin G) 6.7e+05 M^-1 s^-1
Pseudomonas aeruginosa: beta-lactamase (EC 3.5.2.6), bla(BEL1) (Q3SAW3). Source: BEL-1, a novel clavulanic acid-inhibited extended-spectrum beta-lactamase, and the class 1 integron In120 in Pseudomonas aeruginosa (PMID 16127048).
  H2O + Penicillin G => Substituted beta-amino acid; recombinant; pH 7, 30 °C; kcat 3 s^-1, kcat/Km(Penicillin G) 1.5e+05 M^-1 s^-1, Km(Penicillin G) 2e-05 M
  Penicillin G + H2O => Substituted beta-amino acid; inhibited by Clavulanic acid
  Penicillin G + H2O => Substituted beta-amino acid; inhibited by Sulbactam
  H2O + Penicillin G => Substituted beta-amino acid; inhibited by Tazobactam
  Penicillin G + H2O => Substituted beta-amino acid; inhibited by Moxalactam
  Penicillin G + H2O => Substituted beta-amino acid; inhibited by Imipenem
  Penicillin G + H2O => Substituted beta-amino acid; inhibited by Cefoxitin
Pseudomonas aeruginosa: beta-lactamase (EC 3.5.2.6), blaIMP-1 (Q79MP6). Source: Analysis of the importance of the metallo-beta-lactamase active site loop in substrate binding and catalysis (PMID 12725860).
  H2O + Penicillin G => Substituted beta-amino acid
  Penicillin G + H2O => Substituted beta-amino acid; rate law Michaelis-Menten; recombinant; pH 7.5, 30 °C; kcat/Km(Penicillin G) 6.3e+05 M^-1 s^-1, Km(Penicillin G) 0.00032 ± 5e-05 M, kcat 200 ± 60 s^-1
Pseudomonas aeruginosa: beta-lactamase (EC 3.5.2.6), blaVIM (Q9XAY4). Source: Characterization of the new metallo-beta-lactamase VIM-13 and its integron-borne gene from a Pseudomonas aeruginosa clinical isolate in Spain (PMID 18644957).
  H2O + Penicillin G => Substituted beta-amino acid; cofactor Zn2+; rate law Michaelis-Menten; recombinant; pH 7.5, 25 °C; concentration(Zn2+) 5e-05 M, kcat 418 ± 116 s^-1, kcat/Km(Penicillin G) 3.2e+05 M^-1 s^-1, Km(Penicillin G) 0.001303 ± 0.000393 M
Serratia fonticola: beta-lactamase (EC 3.5.2.6), P80545. Source: Characterization and amino acid sequence analysis of a new oxyimino cephalosporin-hydrolyzing class A beta-lactamase from Serratia fonticola CUV (PMID 9300809).
  Penicillin G + H2O => Substituted beta-amino acid; rate law Michaelis-Menten; recombinant; pH 7, 37 °C; kcat/Km(Penicillin G) 3.35e+07 M^-1 s^-1, kcat 770 s^-1, Km(Penicillin G) 2.3e-05 M
  H2O + Penicillin G => Substituted beta-amino acid; inhibited by Cefoxitin; rate law Competitive inhibition; recombinant; pH 7, 37 °C; Ki(Cefoxitin) 1.2e-06 M, Km(Penicillin G) 2.3e-05 M, concentration(Penicillin G) 0.0006 M, kcat 770 s^-1, kcat/Km(Penicillin G) 3.35e+07 M^-1 s^-1
  H2O + Penicillin G => Substituted beta-amino acid; inhibited by Cefotetan; rate law Competitive inhibition; recombinant; pH 7, 37 °C; Km(Penicillin G) 2.3e-05 M, Ki(Cefotetan) 1.13e-05 M, kcat 770 s^-1, kcat/Km(Penicillin G) 3.35e+07 M^-1 s^-1, concentration(Penicillin G) 0.0006 M
  Penicillin G + H2O => Substituted beta-amino acid; inhibited by Moxalactam disodium; rate law Competitive inhibition; recombinant; pH 7, 37 °C; concentration(Penicillin G) 0.0006 M, Ki(Moxalactam disodium) 5.5e-05 M, Km(Penicillin G) 2.3e-05 M, kcat 770 s^-1, kcat/Km(Penicillin G) 3.35e+07 M^-1 s^-1
  Penicillin G + H2O => Substituted beta-amino acid; inhibited by Imipenem; rate law Competitive inhibition; recombinant; pH 7, 37 °C; Ki(Imipenem) 1.3e-06 M, kcat/Km(Penicillin G) 3.35e+07 M^-1 s^-1, concentration(Penicillin G) 0.0006 M, Km(Penicillin G) 2.3e-05 M, kcat 770 s^-1
  H2O + Penicillin G => Substituted beta-amino acid; inhibited by Clavulanic acid; rate law Inhibition; recombinant; pH 7, 37 °C; Ki(Clavulanic acid) 9e-08 M, concentration(Penicillin G) 0.0006 M
  H2O + Penicillin G => Substituted beta-amino acid; inhibited by Sulbactam; rate law Inhibition; recombinant; pH 7, 37 °C; concentration(Penicillin G) 0.0006 M, Ki(Sulbactam) 2.6e-07 M
  Penicillin G + H2O => Substituted beta-amino acid; inhibited by Tazobactam; rate law Inhibition; recombinant; pH 7, 37 °C; Ki(Tazobactam) 2e-08 M, concentration(Penicillin G) 0.0006 M
Serratia marcescens: beta-lactamase (EC 3.5.2.6), ampC (P18539). Source: Properties of a class C beta-lactamase from Serratia marcescens (PMID 3548700).
  Penicillin G + H2O => Substituted beta-amino acid; rate law Michaelis-Menten; pH 8.2, 30 °C; concentration(Penicillin G) 0.0005 M, kcat 75 ± 3 s^-1, kcat/Km(Penicillin G) 4.4e+07 M^-1 s^-1, Km(Penicillin G) 1.7e-06 ± 2e-07 M
Serratia marcescens: beta-lactamase (EC 3.5.2.6), blaIMP (Q7DHD4). Source: Probing the role of Asp-120(81) of metallo-beta-lactamase (IMP-1) by site-directed mutagenesis, kinetic studies, and X-ray crystallography (PMID 15788415).
  Penicillin G + H2O => Substituted beta-amino acid; rate law Michaelis-Menten; recombinant; pH 7.4, 30 °C; kcat/Km(Penicillin G) 8.333e+05 ± 5e+05 M^-1 s^-1, kcat 650 ± 116.7 s^-1, Km(Penicillin G) 0.0008 ± 0.0003 M
  H2O + Penicillin G => Substituted beta-amino acid
  Penicillin G + H2O => Substituted beta-amino acid
Shewanella algae: beta-lactamase (EC 3.5.2.6), blaOXA-55 (Q6VCW0). Source: Genetic and biochemical characterization of a chromosome-encoded carbapenem-hydrolyzing ambler class D beta-lactamase from Shewanella algae (PMID 15105119).
  Penicillin G + H2O => Substituted beta-amino acid; recombinant; pH 7, 30 °C; kcat/Km(Penicillin G) 1.6e+05 M^-1 s^-1, Km(Penicillin G) 2.5e-05 M, kcat 4 s^-1
Shewanella livingstonensis: beta-lactamase (EC 3.5.2.6), bla (Q53BU1). Source: Genetic and biochemical characterization of the chromosome-encoded class B beta-lactamases from Shewanella livingstonensis (SLB-1) and Shewanella frigidimarina (SFB-1) (PMID 15772146).
  H2O + Penicillin G => Substituted beta-amino acid; rate law Michaelis-Menten; recombinant; pH 7, 30 °C; Km(Penicillin G) 0.00026 M
Staphylococcus aureus: beta-lactamase (EC 3.5.2.6), blaZ (P00807). Source: Characterization of four beta-lactamases produced by Staphylococcus aureus (PMID 1605608).
  H2O + Penicillin G => Substituted beta-amino acid; pH 6, 37 °C; kcat 171 ± 16 s^-1, Km(Penicillin G) 5.11e-05 ± 9e-06 M, concentration(Penicillin G) 0.000111 to 0.001 M
  Penicillin G + H2O => Substituted beta-amino acid; pH 6, 37 °C; concentration(Penicillin G) 0.000111 to 0.001 M, Km(Penicillin G) 3.86e-05 ± 2.2e-06 M, kcat 156 ± 4 s^-1
  Penicillin G + H2O => Substituted beta-amino acid; pH 6, 37 °C; concentration(Penicillin G) 0.000111 to 0.001 M, Km(Penicillin G) 5.59e-05 ± 1.7e-06 M, kcat 210 ± 8 s^-1
  Penicillin G + H2O => Substituted beta-amino acid; pH 6, 37 °C; Km(Penicillin G) 0.0001126 ± 3.2e-05 M, concentration(Penicillin G) 0.000111 to 0.001 M, kcat 46 ± 4 s^-1
Stenotrophomonas maltophilia: beta-lactamase (EC 3.5.2.6).
  Penicillin G + H2O => Substituted beta-amino acid; rate law Michaelis-Menten; pH 6.5, 30 °C; Km(Penicillin G) 5.5e-05 ± 4e-06 M, kcat 1120 s^-1, kcat/Km(Penicillin G) 2.05e+07 M^-1 s^-1
  H2O + Penicillin G => Substituted beta-amino acid; rate law Michaelis-Menten; recombinant; pH 7, 25 °C; concentration(Penicillin G) 7.5e-06 to 0.00075 M, Km(Penicillin G) 7.5e-05 ± 1e-05 M, kcat/Km(Penicillin G) 5.5e+06 M^-1 s^-1, kcat 410 ± 20 s^-1
  Penicillin G + H2O => Substituted beta-amino acid; rate law Michaelis-Menten; recombinant; pH 7, 25 °C; Km(Penicillin G) 2.2e-05 ± 3e-06 M, kcat 480 ± 10 s^-1, concentration(Penicillin G) 2.2e-06 to 0.00022 M
Stenotrophomonas maltophilia: beta-lactamase (EC 3.5.2.6), blaS (O51899). Source: An overview of the kinetic parameters of class B beta-lactamases (PMID 8471035).
  H2O + Penicillin G => Substituted beta-amino acid; rate law Michaelis-Menten; pH 7, 35 °C; Km(Penicillin G) 5e-05 ± 6e-06 M, kcat/Km(Penicillin G) 2.2e+07 M^-1 s^-1, kcat 1100 s^-1
Stenotrophomonas maltophilia: beta-lactamase (EC 3.5.2.6), P52700. Source: Probing substrate binding to metallo-beta-lactamase L1 from Stenotrophomonas maltophilia by using site-directed mutagenesis (PMID 11876827).
  H2O + Penicillin G => Substituted beta-amino acid; rate law Michaelis-Menten; recombinant; pH 7, 25 °C; concentration(Penicillin G) 3.8e-05 to 0.00038 M, Km(Penicillin G) 3.8e-05 ± 1.2e-05 M, kcat 600 ± 100 s^-1, kcat/Km(Penicillin G) 1.6e+07 M^-1 s^-1
  H2O + Penicillin G => Substituted beta-amino acid
  Penicillin G + H2O => Substituted beta-amino acid
Stenotrophomonas maltophilia: beta-lactamase (EC 3.5.2.6), P52700. Source: Metal binding Asp-120 in metallo-beta-lactamase L1 from Stenotrophomonas maltophilia plays a crucial role in catalysis (PMID 14573595).
  Penicillin G + H2O => Substituted beta-amino acid; rate law Michaelis-Menten; recombinant; pH 7, 25 °C; kcat/Km(Penicillin G) 1.6e+07 M^-1 s^-1, Km(Penicillin G) 3.8e-05 ± 2e-06 M, concentration(Penicillin G) 3.8e-05 to 0.00038 M, kcat 600 ± 100 s^-1
Stenotrophomonas maltophilia: beta-lactamase (EC 3.5.2.6), P52700. Source: Probing the dynamics of a mobile loop above the active site of L1, a metallo-beta-lactamase from Stenotrophomonas maltophilia, via site-directed mutagenesis and stopped-flow fluorescence spectroscopy (PMID 15271998).
  H2O + Penicillin G => Substituted beta-amino acid; recombinant; pH 7, 25 °C; kcat 600 ± 100 s^-1, Km(Penicillin G) 3.8e-05 ± 2e-06 M
  Penicillin G + H2O => Substituted beta-amino acid
  H2O + Penicillin G => Substituted beta-amino acid
Treponema pallidum: beta-lactamase (EC 3.5.2.6), TP_0574 (P29723). Source: A novel beta-lactamase activity from a penicillin-binding protein of Treponema pallidum and why syphilis is still treatable with penicillin (PMID 14747460).
  Penicillin G + H2O => Substituted beta-amino acid; rate law Michaelis-Menten; recombinant; pH 7.4, 22 °C; concentration(Penicillin G) 2e-06 to 5e-05 M, concentration(unknown compound) 2e-08 M, kcat 5.9 ± 0.3 s^-1, kcat/Km(Penicillin G) 1.6e-05 ± 1e-06 M^-1 s^-1, Km(Penicillin G) 3.64e-05 M